Pathway figure: Factors shown to promote or inhibit the vascular normalization phenotype in tumors
Paper: NORMALIZATION OF THE VASCULATURE FOR TREATMENT OF CANCER AND OTHER DISEASES. Shom Goel, et al. Physiol Rev. ;91(3):1071-1121. PMC3258432, FIGURE 6
Text mining of the figure suggests these Homo sapiens genes: EGFR, MTOR, RHOB, VEGFA, PDGFC, PDGFD, PIGF, NRP1, CDH5, PDGFB, RGS5

Caption: Factors shown to promote or inhibit the vascular normalization phenotype in tumors. This schematic depicts a tumor cell (green), endothelial cell (red), surrounding pericytes (blue), and the extracellular matrix. Molecules that lead to characteristic vessel abnormalities are in red, and those that promote the normalization phenotype are in blue. The principal angiogenic molecule responsible for vascular abnormalities is VEGF-A. This is produced by tumor cells (in reponse to hypoxia via the PHD2/HIF pathway; or due upregulation by oncogenic activation, sex hormones, inflammatory cytokines, etc.). VEGF-A may also be derived from tumor-infiltrating myeloid cells, pericytes, or released from the extracellular matrix, and acts primarily via VEGFR2 on ECs. In addition, VEGF-A stimulation of VEGFR2 on pericytes inhibits PDGFB-PDGFRβ mediated pericyte recruitment to ECs. In addition, PlGF may contribute to tumor vessel abnormalities (possibly by changing the number or phenotype of macrophages), potentially acting through the VEGFR1 or NRP1. Other mediators of the abnormal vessel phenotype shown include Ang-2 (acting on the Tie-2 receptor), Rgs5 (which inhibits PDGFR-mediated pericyte recruitment), and tumor cell integrins (in the case of GBM). Factors that may restore tumor vessels toward a more normal phenotype include Ang-1 (derived primarily from perivascular cells and acting on Tie-2), SEMA3A, PDGF-B, and other factors whose mechanism of action is less clear (eNOS, PDGF-C, PDGF-D, IFN-β, TSP-1). Importantly, the differential effects of hypoxia in the tumor cell and endothelial cell are to potentially “abnormalize” or normalize vessels, respectively. Ang, Angiopoietin; EGFR, epidermal growth factor receptor; eNOS, endothelial nitric oxide synthase; FAK, focal adhesion kinase; GBM, glioblastoma multiforme; HER2, human epidermal growth factor receptor 2; HIF, hypoxia inducible transcription factor; IFN, interferon; MMP, matrix metalloproteinase; NRP, neuropilin; PDGF, platelet-derived growth factor; PDGFR, platelet-derived growth factor receptor; PHD, prolyl hydroxylase domain protein; PI3K, phosphoinositide-3-kinase; PlGF, placental growth factor; Rgs5, regulator of G protein signaling 5; SEMA, semaphorin; sFlt1, soluble VEGFR1; TSP, thrombospondin; VE-cadherin, vascular-endothelial cadherin; VEGF, vascular endothelial growth factor; VEGFR, vascular endothelial growth factor receptor; α, β, and γ refer to alpha-, beta-, and gamma-catenin, respectively.
